Organism: Escherichia coli K-12 MG1655
EC: 4.3.1.7
General function: Involved in ethanolamine ammonia-lyase activity
Specific function: Ethanolamine = acetaldehyde + NH(3)

## Reactions
Ethanolamine <=> Acetaldehyde + Ammonia (R00749; PMID 22102590)

## Metabolites
Acetaldehyde; Ammonia; Ammonium; Ethanolamine

## Gene Ontology
Function: ammonia-lyase activity; carbon-nitrogen lyase activity; catalytic activity; ethanolamine ammonia-lyase activity; lyase activity
Process: cellular amino acid and derivative metabolic process; cellular amino acid metabolic process; cellular metabolic process; metabolic process

## References
PMID 9278503, PMID 2197274, PMID 16738553, PMID 9205837

Protein: Ethanolamine ammonia-lyase light chain (eutC, b2440, UniProt P19636); also called Ethanolamine ammonia-lyase small subunit